# Slc6a5+Shmt1
Organism: Mus musculus

Receptors in cell-cell communication lists:
- Glra1+Glrb: listed by CellChatDB v2; Glycine signalling; non-protein signaling; PMID 9131721
- Glra2 (Glycine receptor subunit alpha-2): listed by CellChatDB v2; Glycine signalling; non-protein signaling; PMID 9131721